Gonadorelin hydrochloride (USP)
KEGG drug D00988
Also called: Factrel (TN)

[Properties]
  Formula: C55H75N17O13. xHCl

[Efficacy]
  Gonadotropin-releasing hormone receptor agonist

[Targets]
  GNRHR

[Pathways of the targets]
  Neuroactive ligand-receptor interaction (hsa04080)
  GnRH signaling pathway (hsa04912)

[Class]
  Hormonal agent
  DG01494  Gonadotropin-releasing hormone receptor agonist

[Classification]
  Anatomical Therapeutic Chemical (ATC) classification > H SYSTEMIC HORMONAL PREPARATIONS, EXCL. SEX HORMONES AND INSULINS > H01 PITUITARY AND HYPOTHALAMIC HORMONES AND ANALOGUES > H01C HYPOTHALAMIC HORMONES > H01CA Gonadotropin-releasing hormones > H01CA01 Gonadorelin
  Anatomical Therapeutic Chemical (ATC) classification > V VARIOUS > V04 DIAGNOSTIC AGENTS > V04C OTHER DIAGNOSTIC AGENTS > V04CM Tests for fertility disturbances > V04CM01 Gonadorelin
  Drug groups > Hormonal agent > DG01494  Gonadotropin-releasing hormone receptor agonist > DG00499  Gonadorelin
  Target-based classification of drugs > G Protein-coupled receptors > Rhodopsin family > Gonadotropin-releasing hormone > GNRHR

[Comment]
  synthetic gonadotropin-releasing hormone
  ATC code: H01CA01 V04CM01
  Chemical structure group: DG00499
  Product (DG00499): D03267<JP>

[Cross-references]
  CAS: 51952-41-1
  PubChem: 7848051
  ChEBI: 5521
  LigandBox: D00988
  J-GLOBAL: J2.200.282A
